5-Methyl-2'-deoxycytidine (cpd02261) in ModelSEED biochemistry

formula C10H15N3O4, charge 0, mass 241.0; SMILES Cc1cn([C@H]2C[C@H](O)[C@@H](CO)O2)c(=O)nc1N; InChIKey LUCHPKXVUGJYGU-XLPZGREQSA-N

KEGG C03592; MetaCyc CPD-20408

Formed in:
- 5-Methyl-2'-deoxycytidine [inside] <=> 5-Methyl-2'-deoxycytidine [outside] (rxn39156)